Reaction: (24S)-3alpha,7alpha,12alpha,24-tetrahydroxy-5beta-cholestan-26-oic acid + ATP + CoA = diphosphate + AMP + 25(R)Tetrahca Coenzyme A + H2O
Not balanced or not checked.
Compounds:
- (24S)-3alpha,7alpha,12alpha,24-tetrahydroxy-5beta-cholestan-26-oic acid (MNXM1104387; chebi:63820), C27H46O6, charge 0, SMILES CC(C(=O)O)[C@@H](O)CC[C@@H](C)[C@H]1CC[C@H]2[C@@H]3[C@H](O)C[C@@H]4C[C@H](O)CC[C@]4(C)[C@H]3C[C@H](O)[C@]12C
- ATP (MNXM3; chebi:30616), C10H12N5O13P3, charge -4, SMILES NC1=NC=NC2=C1N=CN2[C@@H]1O[C@H](COP(=O)([O-])OP(=O)([O-])OP(=O)([O-])[O-])[C@@H](O)[C@H]1O
- CoA (MNXM727276; chebi:57287), C21H32N7O16P3S, charge -4, SMILES CC(C)(COP(=O)([O-])OP(=O)([O-])OC[C@H]1O[C@@H](N2C=NC3=C2N=CN=C3N)[C@H](O)[C@@H]1OP(=O)([O-])[O-])[C@@H](O)C(=O)NCCC(=O)NCCS
- diphosphate (MNXM11; chebi:33019), HO7P2, charge -3, SMILES [H]OP(=O)([O-])OP(=O)([O-])[O-]
- AMP (MNXM728294; chebi:456215), C10H12N5O7P, charge -2, SMILES NC1=NC=NC2=C1N=CN2[C@@H]1O[C@H](COP(=O)([O-])[O-])[C@@H](O)[C@H]1O
- 25(R)Tetrahca Coenzyme A (MNXM744531; biggM:M00615), C48H80N7O21P3S, charge 0, SMILES CC(C(=O)SCCNC(=O)CCNC(=O)[C@H](O)C(C)(C)COP(=O)(O)OP(=O)(O)OC[C@H]1O[C@@H](N2C=NC3=C2N=CN=C3N)[C@H](O)[C@@H]1OP(=O)(O)O)C(O)CC[C@@H](C)C1CCC2C3C(C[C@H](O)[C@@]21C)[C@@]1(C)CC[C@@H](O)CC1C[C@H]3O
- H2O (WATER; mnx:WATER), H2O, charge 0, SMILES [H]O[H]

The same reaction in each source database:
- BiGG: AMP C10H12N5O7P + H2O H2O + Diphosphate + 25(R)Tetrahca Coenzyme A = ATP C10H12N5O13P3 + Coenzyme A + TetraHCA

Names: Cholate Coenzyme A Ligase

Source identifiers: BiGG HMR_1754
MetaNetX MNXR158446
